N(1), N(12)-diethylspermine
Homo sapiens, Comparative Toxicogenomics Database, MeSH C052614

N(1), N(12)-diethylspermine results in increased expression of protein:
- SAT1 (PMID 21814787)

Interactions in context:
- [N(1), N(12)-diethylspermine co-treated with Fluorouracil] results in increased activity of SAT1 protein (PMID 21814787)
- [N(1), N(12)-diethylspermine co-treated with stallimycin] results in increased activity of SAT1 protein (PMID 21814787)
- stallimycin promotes the reaction [N(1), N(12)-diethylspermine results in increased expression of SAT1 protein] (PMID 21814787)

Effects on cell and tissue processes:
- N(1), N(12)-diethylspermine results in decreased cell population proliferation, in HT29 Cells (PMID 7656239)
